Pathway figure: NR1D1 suppressed the growth of ovarian cancer by abrogating the JAK/STAT3 signaling pathway
Paper: NR1D1 suppressed the growth of ovarian cancer by abrogating the JAK/STAT3 signaling pathway. Huailin Wang, et al. BMC Cancer. 2021;21:871. PMC8323274, F6
Candidate Homo sapiens genes, from OCR of the figure and alias matching: NR1D1, SOCS3, STAT3

Caption: Schematic diagram: NR1D1 suppressed the growth of ovarian cancer through the JAK/STAT3 signaling pathway
